MNXR204520: reaction in the MetaNetX namespace

Reaction: 7-Aminoclonazepam (MNXM118524) [side 1] + 3 NADP(+) (MNXM5) [side 2] + 2 H2O (WATER) [side 2] = 3 H(+) (MNXM1) [side 2] + clonazepam (MNXM47283) [side 1] + 3 NADPH (MNXM738702) [side 2]
Mass and charge balanced. Transport between compartments.

The same reaction in each source database:
- VMH CZP_NRepp: 3 Nicotinamide adenine dinucleotide phosphate - reduced [cytosol] + 3 h [cytosol] + Clonazepam [periplasm] => 2 Water [cytosol] + 3 Nicotinamide adenine dinucleotide phosphate [cytosol] + 7-Aminoclonazepam [periplasm]
